MNXR182423: RXN-6883.c.plantexp.Oxidized-Ferroproteins_Reduced-Ferroproteins_UBIQUINOL-8_UBIQUINONE-8

Reaction: ubiquinone-8 (MNXM1368798) + Reduced-Ferroproteins (MNXM681092) = ubiquinol-8 (MNXM191) + Oxidized-Ferroproteins (MNXM588582)
Not balanced or not checked.
Compounds:
- ubiquinone-8 (MNXM1368798; chebi:61683), C49H74O4, charge 0, SMILES COC1=C(OC)C(=O)C(C/C=C(\C)CC/C=C(\C)CC/C=C(\C)CC/C=C(\C)CC/C=C(\C)CC/C=C(\C)CC/C=C(\C)CCC=C(C)C)=C(C)C1=O
- Reduced-Ferroproteins (MNXM681092; seedM:cpd28068)
- ubiquinol-8 (MNXM191; chebi:61682), C49H76O4, charge 0, SMILES COC1=C(O)C(C)=C(C/C=C(\C)CC/C=C(\C)CC/C=C(\C)CC/C=C(\C)CC/C=C(\C)CC/C=C(\C)CC/C=C(\C)CCC=C(C)C)C(O)=C1OC
- Oxidized-Ferroproteins (MNXM588582; seedM:cpd27743)
EC numbers: 1.-.-.-

The same reaction in each source database:
- ModelSEED rxn37630 (RXN-6883.c.plantexp.Oxidized-Ferroproteins_Reduced-Ferroproteins_UBIQUINOL-8_UBIQUINONE-8): Oxidized-Ferroproteins + ubiquinol(8) = 2 H+ + Ubiquinone-8 + Reduced-Ferroproteins
- ModelSEED rxn37784 (RXN-6883.c.araexp.CPD-9956_Oxidized-Ferroproteins_Reduced-Ferroproteins_UBIQUINONE-8): Ubiquinol-8 + Oxidized-Ferroproteins = 2 H+ + Ubiquinone-8 + Reduced-Ferroproteins
